Reaction: Geranyl diphosphate <-> Diphosphate + Terpinolene (SABIO-RK)
Pathways: Ubiquinone and other terpenoid-quinone biosynthesis
KEGG Reaction: R02010